SHB (SH2 domain containing adaptor protein B)
Homo sapiens, iPTMnet

Substrates (phosphorylation sites) (1):
- FGFR1 (fibroblast growth factor receptor 1): Y675 (HPRD); Y677 (HPRD); Y764 (HPRD); PMID 12181353, 7516330, 8622701
